SynGO synapse annotation of Nefl
GO-CAM causal activity model. Organism: Mus musculus.
Rationale: Fig2A-C shows immunoEM localization of NFL (15nm gold, arrowheads) and NFH (10nm gold, arrows) in postsynaptic compartments with little staining in the presynaptic terminal. This is further confirmed by an alternative pre-embedding immuno-EM methods on mouse hippocampus in Supplementary figure 2, where panel F shows immunoreactivity for NFL and panel G for NFH. This reactivity is absent in the TKO lacking NFL, NFH and internexin (quantified in panel I), indicating that the antibody is specific. However, no quantification of pre- and post-synaptic immuno-gold localisation is provided. In the text (p987) the authors state "Similar to NFM labeling, more labeling of NFL, NFH and α-internexin was seen in postsynaptic areas than in presynaptic areas.". Experimental description: M&M: "Adult male or female mice of the C57BL/6J-rich strain, aged 3 - 12 months were used in all experiments"

Annotated activities:
1. activity of Nefl [electron microscopy, immunodetection assay: PMID 25869803]
   occurs in: postsynaptic intermediate filament cytoskeleton (part of striatum) [PMID 25869803]

2. activity of Nefl [electron microscopy, immunodetection assay: PMID 25869803]
   occurs in: postsynaptic intermediate filament cytoskeleton (part of hippocampal formation) [PMID 25869803]

Gene products: Nefl